Tyrosine-protein phosphatase non-receptor type 23 (gene PTPN23, UniProt Q9H3S7, HMDBP11573, locus 3p21.3); also called HD-PTP, His domain-containing protein tyrosine phosphatase, PTP-TD14, Protein tyrosine phosphatase TD14

Organism: Homo sapiens
Type: enzyme
EC: 3.1.3.48
Location: Cytoplasmic vesicle
General function: Involved in phosphatase activity
Specific function: May act as a negative regulator of Ras-mediated mitogenic activity. Plays a role in ciliogenesis.
Domains: Y_phosphatase (PF00102), BRO1 (PF03097), ALIX_LYPXL_bnd (PF13949)

Reactions:
Protein tyrosine phosphate + Water = protein tyrosine + Phosphate (experimental data)

Associated metabolites:
Phosphate; Water

Gene Ontology:
Biological process: peptidyl-tyrosine dephosphorylation; cilium morphogenesis
Cellular component: microtubule basal body; nucleus; cytoplasmic membrane-bounded vesicle; endosome; cilium
Function: hydrolase activity, acting on ester bonds; phosphatase activity; phosphoric ester hydrolase activity; phosphoprotein phosphatase activity; protein tyrosine phosphatase activity; catalytic activity; hydrolase activity
Molecular function: protein tyrosine phosphatase activity
Process: phosphate metabolic process; dephosphorylation; protein amino acid dephosphorylation; metabolic process; cellular metabolic process; phosphorus metabolic process

References:
PMID 14702039, PMID 15489334, PMID 18669648, PMID 19690332, PMID 17525332, PMID 12168954, PMID 17974005, PMID 10819331, PMID 11095967